ERVW-1 (Homo sapiens): relations recorded in Comparative Toxicogenomics Database
Pathway Commons computed the links between genes from records about chemicals. Many just mean that two genes share a chemical or a treatment in the cited papers.

ERVW-1 has its expression controlled by NOG [PMID 27188386].
ERVW-1 is affected by 17beta-estradiol [PMID 31278978]; AM-251 [PMID 26070387]; Delta(9)-tetrahydrocannabinol [PMID 26070387]; Lactic Acid [PMID 30851411]; N(alpha)-methyl-L-tryptophan [PMID 31054353]; Resveratrol [PMID 23557933]; anandamide [PMID 30610963]; aristolochic acid A [PMID 33212167]; bis(2-ethylhexyl) phthalate [PMID 31163220]; bisphenol A [PMID 31278978]; cadmium dichloride [PMID 21457566]; colforsin daropate hydrochloride [PMID 29679653, 31278978, 33144174, 36336211, 37385477]; dorsomorphin [PMID 27188386]; entinostat [PMID 27188386]; perfluorooctane-1-sulfonic acid [PMID 32790152]; perfluorooctanoic acid [PMID 32790152]; progesterone [PMID 19407656]; sertraline [PMID 29679653]; silicon dioxide [PMID 23806026]; valproic acid [PMID 23179753, 24383497, 26272509, 27188386, 37385477].